Organism: Yersinia pestis bv. Antiqua (strain Angola)

Member: Acyl carrier protein, gene acpP (YpAngola_A3498), UniProt A9R3P5
  Location: Cytoplasm
  Function: Carrier of the growing fatty acid chain in fatty acid biosynthesis.
  Evidence for the pathway: by sequence model
Member: 3-hydroxydecanoyl-[acyl-carrier-protein] dehydratase, gene fabA (YpAngola_A1942), UniProt A9R7H1, EC 4.2.1.59, 5.3.3.14
  a (3R)-hydroxyacyl-[ACP] = a (2E)-enoyl-[ACP] + H2O [RHEA:13097]
  (3R)-hydroxydecanoyl-[ACP] = (2E)-decenoyl-[ACP] + H2O [RHEA:41860]
  (2E)-decenoyl-[ACP] = (3Z)-decenoyl-[ACP] [RHEA:23568]
  Location: Cytoplasm
  Function: Necessary for the introduction of cis unsaturation into fatty acids. Catalyzes the dehydration of (3R)-3-hydroxydecanoyl-ACP to E-(2)-decenoyl-ACP and then its isomerization to Z-(3)-decenoyl-ACP. Can catalyze the dehydratase reaction for beta-hydroxyacyl-ACPs with saturated chain lengths up to 16:0, being most active on intermediate chain length.
  Evidence for the pathway: by sequence model
Member: Enoyl-[acyl-carrier-protein] reductase [NADH], gene fabV (YpAngola_A4184), UniProt A9R5S2, EC 1.3.1.9
  a 2,3-saturated acyl-[ACP] + NAD(+) = a (2E)-enoyl-[ACP] + NADH + H(+) [RHEA:10240]
  Function: Involved in the final reduction of the elongation cycle of fatty acid synthesis (FAS II). Catalyzes the reduction of a carbon-carbon double bond in an enoyl moiety that is covalently linked to an acyl carrier protein (ACP).
  Evidence for the pathway: by sequence model

Pathway: fatty acid biosynthesis (lipid metabolism) in Yersinia pestis bv. Antiqua (strain Angola).
